Subunit: SEPTIN9
Organism: Homo sapiens

Complexes listed under this subunit:
SEPTIN9 x2 [PDB; PDB:4yqf, PDB:5cyo, PDB:5cyp]